Zonisamide
Rattus norvegicus, Comparative Toxicogenomics Database, MeSH D000078305

Zonisamide results in increased expression of mRNA:
- Nos2 (PMID 12429386)

Zonisamide results in increased expression of protein:
- Slc1a1 (PMID 12941455)

Interactions in context:
- DRD1 protein promotes the reaction [Zonisamide affects the secretion of Dopamine] (PMID 19482038)
- DRD1 protein promotes the reaction [Zonisamide affects the secretion of gamma-Aminobutyric Acid] (PMID 19482038)
- Zonisamide inhibits the reaction [Tacrine results in increased expression of FOS protein] (PMID 18693129)
